Lysine degradation in Arabidopsis thaliana
Subsystem of Published model iRS1597, a genome-scale metabolic model of Arabidopsis thaliana. It holds 7 reactions and 8 genes.
The model file names no subsystems; reactions are grouped by the subsystem or pathway that their identifiers have in BiGG, VMH, KEGG or MetaCyc, so a group may be only a fragment of its pathway.

1. 2-Oxoadipate:lipoamde 2-oxidoreductase(decarboxylating and (R01940_c)
   H+ + 2-Oxoadipate + Enzyme N6-(lipoyl)lysine -> CO2 + [Dihydrolipoyllysine-residue succinyltransferase]  (cytoplasm)
   Genes: AT3G55410 and AT5G65750

2. Glutaryl-CoA:dihydrolipoamide S-succinyltransferase (R02571_c)
   CoA + [Dihydrolipoyllysine-residue succinyltransferase] <-> Glutaryl-CoA + Enzyme N6-(dihydrolipoyl)lysine  (cytoplasm)
   Genes: AT4G26910 and AT5G55070

3. Glutaryl-CoA:(acceptor) 2,3-oxidoreductase (decarboxylating) (R02488_c)
   Hydrogen-acceptor + Glutaryl-CoA -> CO2 + Hydrogen-donor + Crotonoyl-CoA  (cytoplasm)

4. 5,10-Methylenetetrahydrofolate:glycine hydroxymethyltransferase (R03284_c)
   3-Hydroxy-N6,N6,N6-trimethyl-L-lysine -> Glycine + 4-Trimethylammoniobutanal  (cytoplasm)
   Genes: THA2 or HPL1

5. 4-Trimethylammoniobutanal:NAD+ 1-oxidoreductase; (R03283_c)
   H2O + NAD+ + 4-Trimethylammoniobutanal -> NADH + H+ + 4-Trimethylammoniobutanoate  (cytoplasm)

6. S-Adenosyl-L-methionine:cytochrome-c-L-lysine N6-methyltransferase (R04867_c)
   S-Adenosyl-L-homocysteine + Protein N6,N6,N6-trimethyl-L-lysine <-> S-Adenosyl-L-methionine + Protein N6,N6-dimethyl-L-lysine  (cytoplasm)
   Genes: SDG25

7. N6-(L-1,3-Dicarboxypropyl)-L-lysine:NAD+ oxidoreductase; (R02313_c)
   H2O + NAD+ + N6-(L-1,3-Dicarboxypropyl)-L-lysine <-> NADH + L-Glutamate + H+ + L-2-Aminoadipate 6-semialdehyde  (cytoplasm)
   Genes: AT4G33150